CellML model, repository biosimulations/biosimulations-physiome: A Model of Phosphofructokinase and Glycolytic Oscillations in the Pancreatic Beta-cell

Publication: PMID 12829470

This CellML model runs in OpenCell to replicate the published results (figure 3a). It was curated with help from the equivalent SBML model from the BioModels database (BIOMD0000000236).
ABSTRACT: We have constructed a model of the upper part of the glycolysis in the pancreatic beta-cell. The model comprises the enzymatic reactions from glucokinase to glyceraldehyde-3-phosphate dehydrogenase (GAPDH). Our results show, for a substantial part of the parameter space, an oscillatory behavior of the glycolysis for a large range of glucose concentrations. We show how the occurrence of oscillations depends on glucokinase, aldolase and/or GAPDH activities, and how the oscillation period depends on the phosphofructokinase activity. We propose that the ratio of glucokinase and aldolase and/or GAPDH activities are adequate as characteristics of the glucose responsiveness, rather than only the glucokinase activity. We also propose that the rapid equilibrium between different oligomeric forms of phosphofructokinase may reduce the oscillation period sensitivity to phosphofructokinase activity. Methodologically, we show that a satisfying description of phosphofructokinase kinetics can be achieved using the irreversible Hill equation with allosteric modifiers. We emphasize the use of parameter ranges rather than fixed values, and the use of operationally well-defined parameters in order for this methodology to be feasible. The theoretical results presented in this study apply to the study of insulin secretion mechanisms, since glycolytic oscillations have been proposed as a cause of oscillations in the ATP/ADP ratio which is linked to insulin secretion.
The original paper reference is cited below:
A Model of Phosphofructokinase and Glycolytic Oscillations in the Pancreatic Beta-cell, Pal O. Westermark and Anders Lansner, 2003, Biophysical Journal, 85, 126-139. PubMed ID: 12829470

Component v_GK
  values: V_GK_min = 10 enzyme activity, Sgk = 8 millimolar, h_GK = 1.7
  v_GK = V_GK * (Glc / Sgk)^h_GK / (1 + (Glc / Sgk)^h_GK)
Component v_PFK
  values: V_PFK_min = 100 enzyme activity, Spfk = 4 millimolar, Sfba = 0.005 millimolar, Xpfk = 0.01 millimolar, hx = 2.5, alpha = 5, h_PFK = 2.5, h_act = 1
  v_PFK = V_PFK * (F6P / Spfk)^(h_PFK - (h_PFK - h_act) * FBP / Sfba / (1 + FBP / Sfba)) / ((F6P / Spfk)^(h_PFK - (h_PFK - h_act) * FBP / Sfba / (1 + FBP / Sfba)) + (1 + (FBP / Xpfk)^hx) / (1 + alpha^(h_PFK - (h_PFK - h_act) * FBP / Sfba / (1 + FBP / Sfba)) * (FBP / Xpfk)^hx))
Component v_FBA
  values: V_FBA_min = 25 enzyme activity, Qfba = 0.275 millimolar, Sfba = 0.005 millimolar, Pfba = 0.5 millimolar, Keq_FBA = 0.1 millimolar
  v_FBA = V_FBA * (FBP / Sfba - G3P * DHAP / (Pfba * Qfba * Keq_FBA)) / (1 + FBP / Sfba + DHAP / Qfba + G3P * DHAP / (Pfba * Qfba))
Component v_GAPDH
  values: V_GAPDH_min = 250 enzyme activity, Sgapdh = 0.005 millimolar
  v_GAPDH = V_GAPDH * G3P / (Sgapdh + G3P)
Component Glc
  Glc = 10
Component G6P_F6P
  values: G6P_F6P_init = 3.71728 millimolar, one = 1
Component F6P
  values: Keq_GPI = 0.3
Component FBP
  values: FBP_init = 0.00063612 millimolar, one = 1
Component DHAP_G3P
  values: DHAP_G3P_init = 0.00262966 millimolar, two = 2
Component DHAP
  DHAP = DHAP_G3P - G3P
Component G3P
  values: Keq_TPI = 0.045455
Component model_parameters
  values: min_to_sec = 60, dw_per_ml = 0.3333